Pathway: L-tryptophan degradation via kynurenine pathway
Organism: Stenotrophomonas maltophilia (strain K279a)

Class: Amino-acid degradation

Sub-pathway: L-kynurenine from L-tryptophan
Step 1 of 2: Tryptophan 2,3-dioxygenase, gene kynA (Smlt4336), UniProt B2FKN7, EC 1.13.11.11
  L-tryptophan + O2 = N-formyl-L-kynurenine [RHEA:24536]
  Cofactors: heme
  Function: Heme-dependent dioxygenase that catalyzes the oxidative cleavage of the L-tryptophan (L-Trp) pyrrole ring and converts L-tryptophan to N-formyl-L-kynurenine. Catalyzes the oxidative cleavage of the indole moiety.
  Evidence for the pathway: by sequence model
